Pathway: L-methionine biosynthesis via de novo pathway
Organism: Solidesulfovibrio magneticus (strain ATCC 700980 / DSM 13731 / RS-1) (Desulfovibrio magneticus)

Class: Amino-acid biosynthesis

Sub-pathway: O-acetyl-L-homoserine from L-homoserine
Step 1 of 1: Homoserine O-acetyltransferase, gene metXA (DMR_15680), UniProt C4XNQ9, EC 2.3.1.31
  L-homoserine + acetyl-CoA = O-acetyl-L-homoserine + CoA [RHEA:13701] PMID:28581482
  Location: Cytoplasm
  Function: Transfers an acetyl group from acetyl-CoA to L-homoserine, forming acetyl-L-homoserine.
  Evidence for the pathway: by sequence model
